CBLL1 (Cbl proto-oncogene like 1)
Gallus gallus, UbiBrowser, known E3 ligase substrates

E3 family: RING

Substrates (1):
- CDH1 (cadherin 1): PMID 22199232
